2-Oxoglutaramate (cpd00695) in ModelSEED biochemistry

formula C5H6NO4, charge -1, mass 144.0; SMILES NC(=O)CCC(=O)C(=O)[O-]; InChIKey COJBGNAUUSNXHX-UHFFFAOYSA-M

Synonyms: 2-Ketoglutaramate; 2-Oxoglutaramic acid; 2-keto-glutaramate; 5-amino-2,5-dioxopentanoate; alpha-Ketoglutaramate; alpha-ketoglutaramate

KEGG C00940; MetaCyc 2-KETO-GLUTARAMATE; ChEBI 16769

Formed in:
- Pyruvate + L-Glutamine <=> L-Alanine + 2-Oxoglutaramate (rxn00415, EC 2.6.1.15)
- L-Glutamine + Phenylpyruvate <=> L-Phenylalanine + 2-Oxoglutaramate (rxn01001, EC 2.6.1.64)
- L-Glutamine + 2-Inosose <=> 2-Oxoglutaramate + scyllo-Inosamine (rxn02006, EC 2.6.1.50)
- NAD + L-Glutamine + L-Inositol <=> NADH + H+ + 2-Oxoglutaramate + scyllo-Inosamine (rxn03802)
- L-Glutamine + 2-Deoxyinosose <=> 2-Oxoglutaramate + 2-Deoxy-scyllo-inosamine (rxn15844, EC 2.6.1.-, 2.6.1.100)
- L-Glutamine + 2-Deoxy-3-keto-scyllo-inosamine <=> 2-Oxoglutaramate + 2-Deoxystreptamine (rxn15845, EC 2.6.1.-, 2.6.1.101)
- L-Glutamine + 6'-Dehydro-6'-oxoparomamine <=> 2-Oxoglutaramate + Neamine (rxn15851, EC 2.6.1.-)
- L-Glutamine + 6'''-Deamino-6'''-dehydro-6'''-oxoneomycin C <=> 2-Oxoglutaramate + Neomycin C (rxn15857, EC 2.6.1.-)
- L-Glutamine + 1-Keto-D-chiro-inositol <=> 2-Oxoglutaramate + scyllo-Inosamine (rxn17653, EC 2.6.1.50)
- 2-Oxoglutaramate [inside] <=> 2-Oxoglutaramate [outside] (rxn32346)
- L-Glutamine + 4-methylthio 2-oxobutyrate <=> L-Methionine + 2-Oxoglutaramate (rxn41389, EC 2.6.1.ag)
- L-Glutamine + UDP-3-ketoglucose <=> 2-Oxoglutaramate + UDP-kanosamine (rxn43236)
- H2O + O2 + L-Glutamine => NH3 + H2O2 + 2-Oxoglutaramate (rxn55014)
- L-Glutamine + 2-Oxobutyrate <=> 2-Oxoglutaramate + (S)-2-Aminobutanoate (rxn56024)
Consumed in:
- H2O + 2-Oxoglutaramate <=> NH3 + 2-Oxoglutarate (rxn00200, EC 3.5.1.-, 3.5.1.111)
- H+ + 2-Oxoglutaramate => H2O + 2,3,6-Trihydroxypyridine (rxn23360)
- 2-Oxoglutaramate <=> 2-hydroxy-5-oxoproline (rxn43230)
- 2-Oxoglutaramate <=> 2-hydroxy-5-oxoproline (rxn54225)